Automatic matches of the figure's words to Homo sapiens gene names (unchecked): KLHL27, NECTIN2, MBP, MB, APOA1, APC, MICB, MICA, ULBP1, ULBP3, ICAM1

Caption: Tumor cell ligands recognized by human γδ T cells. Left panel, IPP is an intermediate metabolite produced through the mevalonate/cholesterol production pathway in mammalian cells. Pharmacological agents that can block upstream (statins) or downstream (aminobisphosphonate) this pathway lead to decreased or increased intracellular IPP levels, respectively. Endogenous IPP accumulation is observed in diverse tumor cells; IPP metabolites can be converted into ApppI, which could then be presented at the cell surface with much higher affinity to γδ TCR than IPP. Right panel, in pathogen-infected cells (e.g., mycobacterial infection), bacterial HMB-PP, or HDMAPP produced through the DOXP pathway could be presented. Abbreviations: IPP, isopentenyl pyrophosphate; TCR, T cell receptor; HMB-PP, (E)-4-hydroxy-3-methyl-but-2-enyl pyrophosphate; HDMAPP, 4-hydroxy-3-dimethylallyl pyrophosphate.
Paper: γδ T cell therapy for the treatment of non-small cell lung cancer. Kazuhiro Kakimi, et al. Transl Lung Cancer Res. 2014 Feb;3(1):23-33. PMC4367606, F2
Pathway figure: Tumor cell ligands recognized by human GD T cells
